Pathway figure: Protease Activated Receptors: A Pathway to Boosting Mesenchymal Stromal Cell Therapeutic Efficacy in Acute Respiratory Distress Syndrome?
Paper: Protease Activated Receptors: A Pathway to Boosting Mesenchymal Stromal Cell Therapeutic Efficacy in Acute Respiratory Distress Syndrome?. Naveen Gupta. Int J Mol Sci. 2022 Feb;23(3):1277. PMC8836081, F1
Automatic matches of the figure's words to Homo sapiens gene names (unchecked): IRF6, TLR4, MARK2, F2R, NR1I2, SLC52A2, PWAR1, GNAO1, GNAI1, GNAI2, GNAI3, GNAT1, GNAT2, GNAT3, GNAZ, GNAS, GNAL, GNAQ, GNA11, GNA14, GNA15, GNA12, GNA13, EPHB2, MAPK1, MAPK3

Caption: Potential regulation of PAR1 activity in MSCs by TLR4. TLR4 stimulation leads to prothrombin expression by MSCs, which in turn can be converted into thrombin and then subsequently cleave PAR1 on MSCs. PAR1 activation by thrombin leads to G-protein coupled signaling and ERK1/2 phosphorylation. Activation of PAR1 by thrombin and ERK1/2 phosphorylation is dependent on having an intact TLR4 pathway.
